Automatic matches of the figure's words to Homo sapiens gene names (unchecked): RHOA, RAC2, CDC42, RAC1, TEC, RHOH, ITGA4, ITGAL, CXCR4, ITGB2, THY1, VASP, ITGAM, JAM3, JAM2, ITGB1, PROC, CD99, CDH5

Caption: KEGG “Leukocyte transendothelial migration” pathwayKEGG “Leukocyte transendothelial migration” pathway highlighting the associated AC contrast DEGs. Shading = up- or down-regulation.KEGG = Kyoto Encyclopedia of Genes and Genomes; AC = atrium vs. coronary; DEGs = differentially expressed genes
Paper: Transcriptomic signatures of atheroresistance in the human atrium and ventricle highlight potential candidates for targeted atherosclerosis therapeutics. Paul A. Brown, et al. Biochem Biophys Rep. 2025 Jun;42(NA). PMC12004712, F10
Pathway figure: KEGG “Leukocyte transendothelial migration” pathwayKEGG “Leukocyte transendothelial migration” pathway highlighting the associated AC contrast DEGs
